Relations of Homo sapiens RALA in PhosphoSitePlus, through Pathway Commons

RALA has its phosphorylation controlled by AURKA [PMID 17540176, 19901077, 21822277, 30995277, 34480001].